Nitrate reduction (assimilation) in Wolinella succinogenes (strain ATCC 29543 / DSM 1740 / CCUG 13145 / JCM 31913 / LMG 7466 / NCTC 11488 / FDC 602W) (Vibrio succinogenes)

Class: Nitrogen metabolism

Member: Cytochrome c-552, gene nrfA (WS0969), UniProt Q9S1E5, EC 1.7.2.2
  6 Fe(III)-[cytochrome c] + NH4(+) + 2 H2O = 6 Fe(II)-[cytochrome c] + nitrite + 8 H(+) [RHEA:13089] PMID:18201106
  Cofactors: Ca(2+), heme c
  Location: Periplasm
